Kinetic measurements of one enzymatic reaction
Homo sapiens: alpha-N-acetylgalactosaminidase (EC 3.2.1.49).
  forward direction; rate law Michaelis-Menten; pH 4.8, 37 °C; concentration(Globotriaose) 0.001 to 0.02 M, Vmax 6.833e-05 ± 1.833e-05 mol s^-1 g^-1, Km(Globotriaose) 0.0091 ± 0.0011 M

Reaction: H2O + Globotriaose <-> alpha-D-Galactose + beta-D-Galactosyl-1,4-beta-D-glucopyranose (SABIO-RK)